Text mining of the figure suggests these Homo sapiens genes: IMPDH2, MTG1, EMP2, NFKB1, CHUK, IKBKB, IKBKG, IKBKE, TBK1, NFKBIA, CRK, MAPK14, MAPK1, AIMP2, GRAP2, AHSA1, POLDIP2, MAPK11, MAPK12, MAPK13, MAPK3, MAPK8, MAPK9, MAPK10, ATP8A2, PRKAA1, PRKAA2, PRKAB1, PRKAB2, PRKAG1, PRKAG2, PRKAG3, AKT1, AKT2, AKT3, MTOR, PIK3CA, PIK3CB, PIK3CD, PIK3CG, PIK3R3, PIK3R4, PIK3R5, PIK3R6, PIK3R1, PIK3R2, CAMP

Caption: The biological functions of IMPDH2. (A) Participates in the synthesis of XMP to GTP. (B) Affect the energy supply and thus participate in inflammation signal transduction pathways. (C) Similar immunosuppressive agents that act specifically on IMPDH2, thus participating in the immune response and immunomodulation. (D) By inhibiting cellular IMPDH2, it reduces GTP levels, which in turn reduces nucleostemin (NS) levels, which in turn activates RS and p53 pathway
Paper: IMPDH2's Central Role in Cellular Growth and Diseases: A Potential Therapeutic Target. Zheng Li, et al. Cell Prolif. 2025 Jun;58(6). PMC12179559, F2
Pathway figure: Biological functions of IMPDH2
